# MCHR1
Organism: Homo sapiens
Protein name: Melanin-concentrating hormone receptor 1

Ligands in cell-cell communication lists:
- PMCH (Pro-MCH): listed by Baccin 2019 (via LIANA), CellChatDB (via LIANA), CellChatDB v2, CellPhoneDB (via LIANA), CellPhoneDB v5, CellTalkDB, Cellinker (via LIANA), ConnectomeDB2025, EMBRACE (via LIANA), Guide to Pharmacology (via LIANA), HPMR (via LIANA), LIANA consensus, LRdb, NicheNet v1, NicheNet v2, OmniPath ligrecextra, Pavlicev 2017, Qiao 2014, Ramilowski 2015, connectomeDB2020, iTALK; PMCH signalling; secreted signaling; KEGG: hsa04080; Signaling by Pro-MHC; ligand-receptor; secreted ligand; literature supported; stimulation; PMID 10421368, 10421367, 11375253, 11478907, 11839762
- (-)-Morphine: listed by MetaLinksDB; metabolite binding; score 382
- 2-Arachidonyl Glycerol ether: listed by MetaLinksDB; metabolite binding; score 205
- AGT (Angiotensinogen): listed by NicheNet v1; predicted
- ANXA1 (Annexin A1): listed by NicheNet v1; predicted
- APLN (Apelin): listed by NicheNet v1; predicted
- APP (Amyloid-beta precursor protein): listed by NicheNet v1; predicted
- AVP (Vasopressin-neurophysin 2-copeptin): listed by NicheNet v1; predicted
- Acetaldehyde: listed by MetaLinksDB; metabolite binding; score 322
- Acetylcholine: listed by MetaLinksDB; metabolite activation; score 921
- Adenosine: listed by MetaLinksDB; metabolite binding; score 921
- Alfentanil: listed by MetaLinksDB; metabolite binding; score 273
- Amitriptyline: listed by MetaLinksDB; metabolite binding; score 286
- Amoxapine: listed by MetaLinksDB; metabolite binding; score 214
- Amphetamine: listed by MetaLinksDB; metabolite binding; score 336
- Anandamide: listed by MetaLinksDB; metabolite binding; score 211
- C3 (Complement C3): listed by NicheNet v1; predicted
- C5 (Complement C5): listed by NicheNet v1; predicted
- CCK (Cholecystokinin): listed by NicheNet v1; predicted
- CCL19 (C-C motif chemokine 19): listed by NicheNet v1; predicted
- CCL20 (C-C motif chemokine 20): listed by NicheNet v1; predicted
- CCL21 (C-C motif chemokine 21): listed by NicheNet v1; predicted
- CCL25 (C-C motif chemokine 25): listed by NicheNet v1; predicted
- CCL27 (C-C motif chemokine 27): listed by NicheNet v1; predicted
- CCL28 (C-C motif chemokine 28): listed by NicheNet v1; predicted
- CCL5 (C-C motif chemokine 5): listed by NicheNet v1; predicted
- CORT (Cortistatin): listed by NicheNet v1; predicted
- CXCL10 (C-X-C motif chemokine 10): listed by NicheNet v1; predicted
- CXCL11 (C-X-C motif chemokine 11): listed by NicheNet v1; predicted
- CXCL12 (Stromal cell-derived factor 1): listed by NicheNet v1; predicted
- CXCL13 (C-X-C motif chemokine 13): listed by NicheNet v1; predicted
- CXCL16 (C-X-C motif chemokine 16): listed by NicheNet v1; predicted
- CXCL2 (C-X-C motif chemokine 2): listed by NicheNet v1; predicted
- CXCL3 (C-X-C motif chemokine 3): listed by NicheNet v1; predicted
- CXCL5 (C-X-C motif chemokine 5): listed by NicheNet v1; predicted
- CXCL6 (C-X-C motif chemokine 6): listed by NicheNet v1; predicted
- CXCL9 (C-X-C motif chemokine 9): listed by NicheNet v1; predicted
- Carvedilol: listed by MetaLinksDB; metabolite binding; score 274
- Chlorpromazine: listed by MetaLinksDB; metabolite binding; score 267
- Ciprofloxacin: listed by MetaLinksDB; metabolite binding; score 282
- Clenbuterol: listed by MetaLinksDB; metabolite binding; score 276
- Cyclohexylamine: listed by MetaLinksDB; metabolite binding; score 307
- D-Mannose: listed by MetaLinksDB; metabolite binding; score 322
- Desipramine: listed by MetaLinksDB; metabolite binding; score 280
- Dopamine: listed by MetaLinksDB; metabolite binding; score 945
- EDN1 (Endothelin-1): listed by NicheNet v1; predicted
- EDN2 (Endothelin-2): listed by NicheNet v1; predicted
- EDN3 (Endothelin-3): listed by NicheNet v1; predicted
- F2 (Prothrombin): listed by NicheNet v1; predicted
- FAT1 (Protocadherin Fat 1): listed by NicheNet v1; predicted
- GAL (Galanin peptides): listed by NicheNet v1; predicted
- GAST (Gastrin): listed by NicheNet v1; predicted
- GCG (Pro-glucagon): listed by NicheNet v1; predicted
- GHRL (Appetite-regulating hormone): listed by NicheNet v1; predicted
- GNRH1 (Progonadoliberin-1): listed by NicheNet v1; predicted
- GRP (Gastrin-releasing peptide): listed by NicheNet v1; predicted
- Glycine: listed by MetaLinksDB; metabolite binding; score 283
- HCRT (Hypocretin neuropeptide precursor): listed by NicheNet v1; predicted
- HEBP1 (Heme-binding protein 1): listed by NicheNet v1; predicted
- Histamine: listed by MetaLinksDB; metabolite binding; score 935; metabolite activation
- INSL5 (Insulin-like peptide INSL5): listed by NicheNet v1; predicted
- KISS1 (Metastasis-suppressor KiSS-1): listed by NicheNet v1; predicted
- KNG1 (Kininogen-1): listed by NicheNet v1; predicted
- MG(0:0/20:4(5Z,8Z,11Z,14Z)/0:0): listed by MetaLinksDB; metabolite binding; score 910
- NMB (Neuromedin-B): listed by NicheNet v1; predicted
- NMS (Neuromedin-S): listed by NicheNet v1; predicted
- NMU (Neuromedin-U): listed by NicheNet v1; predicted
- NPB (Neuropeptide B): listed by NicheNet v1; predicted
- NPFF (Pro-FMRFamide-related neuropeptide FF): listed by NicheNet v1; predicted
- NPS (Neuropeptide S): listed by NicheNet v1; predicted
- NPW (Neuropeptide W): listed by NicheNet v1; predicted
- NPY (Pro-neuropeptide Y): listed by NicheNet v1; predicted
- NTS (Neurotensin/neuromedin N): listed by NicheNet v1; predicted
- Norepinephrine: listed by MetaLinksDB; metabolite binding; score 931
- Nortriptyline: listed by MetaLinksDB; metabolite binding; score 286
- OXT (Oxytocin-neurophysin 1 proprotein): listed by NicheNet v1; predicted
- Oxymetazoline: listed by MetaLinksDB; metabolite binding; score 270
- PA(16:0/16:0): listed by MetaLinksDB; metabolite binding; score 322
- PDYN (Proenkephalin-B): listed by NicheNet v1; predicted
- PE(16:0/16:0): listed by MetaLinksDB; metabolite binding; score 322
- PENK (Proenkephalin-A): listed by NicheNet v1; predicted
- PF4 (Platelet factor 4): listed by NicheNet v1; predicted
- PNOC (Prepronociceptin): listed by NicheNet v1; predicted
- POMC (Pro-opiomelanocortin): listed by NicheNet v1; predicted
- PPBP (Platelet basic protein): listed by NicheNet v1; predicted
- PPY (Pancreatic polypeptide prohormone): listed by NicheNet v1; predicted
- PROK1 (Prokineticin-1): listed by NicheNet v1; predicted
- PROK2 (Prokineticin-2): listed by NicheNet v1; predicted
- PYY (Peptide YY): listed by NicheNet v1; predicted
- Palmitic acid: listed by MetaLinksDB; metabolite binding; score 945; metabolite activation
- Polyoxyethylene 40 monostearate: listed by MetaLinksDB; metabolite binding; score 287
- Prazosin: listed by MetaLinksDB; metabolite binding; score 366
- Prostaglandin E1: listed by MetaLinksDB; metabolite binding; score 271
- Prostaglandin E2: listed by MetaLinksDB; metabolite binding; score 928
- QRFP (Orexigenic neuropeptide QRFP): listed by NicheNet v1; predicted
- RLN3 (Relaxin-3): listed by NicheNet v1; predicted
- Retinal: listed by MetaLinksDB; metabolite binding; score 322
- SAA1 (Serum amyloid A-1 protein): listed by NicheNet v1; predicted
- SST (Somatostatin): listed by NicheNet v1; predicted
- Serotonin: listed by MetaLinksDB; metabolite binding; score 936
- TAC1 (Protachykinin-1): listed by NicheNet v1; predicted
- TAC3 (Tachykinin-3): listed by NicheNet v1; predicted
- TRH (Pro-thyrotropin-releasing hormone): listed by NicheNet v1; predicted
- Tamsulosin: listed by MetaLinksDB; metabolite binding; score 325
- Thioproperazine: listed by MetaLinksDB; metabolite binding; score 275
- Thromboxane A2: listed by MetaLinksDB; metabolite inhibition; score 921
- Thymidine: listed by MetaLinksDB; metabolite binding; score 205
- Trazodone: listed by MetaLinksDB; metabolite binding; score 209
- Trehalose: listed by MetaLinksDB; metabolite binding; score 322
- UTS2 (Urotensin-2): listed by NicheNet v1; predicted
- UTS2B (Urotensin-2B): listed by NicheNet v1; predicted
- Uridine 5'-diphosphate: listed by MetaLinksDB; metabolite binding; score 917
- Valsartan: listed by MetaLinksDB; metabolite binding; score 417; metabolite activation
- XCL1 (Lymphotactin): listed by NicheNet v1; predicted
- XCL2 (Cytokine SCM-1 beta): listed by NicheNet v1; predicted
- beta-Ionone: listed by MetaLinksDB; metabolite binding; score 322